Relations of Homo sapiens ZNF534 in Comparative Toxicogenomics Database, through Pathway Commons

ZNF534 is affected by S-(1,2-dichlorovinyl)-L-cysteine [PMID 35811015]; acrylamide [PMID 32763439]; benzo[a]pyrene [PMID 27901495]; rifampicin [PMID 24552687]; sodium arsenite [PMID 34032870].